MNXR107244: caffeoyl-CoA:putrescine N-(3,4-dihydroxycinnamoyl)transferase

Reaction: putrescine (MNXM118) + (E)-caffeoyl-CoA (MNXM1369521) = H(+) (MNXM1) + N-caffeoylputrescine (MNXM4726) + CoA (MNXM727276)
Mass and charge balanced.
Compounds:
- putrescine (MNXM118; chebi:326268), C4H14N2, charge 2, SMILES [NH3+]CCCC[NH3+]
- (E)-caffeoyl-CoA (MNXM1369521; chebi:87136), C30H38N7O19P3S, charge -4, SMILES CC(C)(COP(=O)([O-])OP(=O)([O-])OC[C@H]1O[C@@H](N2C=NC3=C2N=CN=C3N)[C@H](O)[C@@H]1OP(=O)([O-])[O-])[C@@H](O)C(=O)NCCC(=O)NCCSC(=O)/C=C/C1=CC=C(O)C(O)=C1
- H(+) (MNXM1; mnx:PROTON), H, charge 1, SMILES [H+]
- N-caffeoylputrescine (MNXM4726; chebi:58138), C13H19N2O3, charge 1, SMILES [NH3+]CCCCNC(=O)/C=C/C1=CC(O)=C(O)C=C1
- CoA (MNXM727276; chebi:57287), C21H32N7O16P3S, charge -4, SMILES CC(C)(COP(=O)([O-])OP(=O)([O-])OC[C@H]1O[C@@H](N2C=NC3=C2N=CN=C3N)[C@H](O)[C@@H]1OP(=O)([O-])[O-])[C@@H](O)C(=O)NCCC(=O)NCCS
EC numbers: 2.3.1.138 (putrescine N-hydroxycinnamoyltransferase)

The same reaction in each source database:
- KEGG R01944 (caffeoyl-CoA:putrescine N-(3,4-dihydroxycinnamoyl)transferase): Caffeoyl-CoA + Putrescine <=> CoA + N-Caffeoylputrescine
- MetaCyc 2.3.1.138-RXN: putrescine + (E)-caffeoyl-CoA = H+ + N-caffeoylputrescine + coenzyme A
- Rhea 12436: (E)-caffeoyl-CoA + putrescine = N-caffeoylputrescine + CoA + H(+)
- ModelSEED rxn01428 (Caffeoyl-CoA:putrescine N-(3,4-dihydroxycinnamoyl)transferase; PHT; R01944; caffeoyl-CoA putrescine N-caffeoyl transferase; caffeoyl-CoA:putrescine N-(3,4-dihydroxycinnamoyl)transferase; hydroxycinnamoyl-CoA:putrescine hydroxycinnamoyltransferase; putrescine N-hydroxycinnamoyltransferase; putrescine hydroxycinnamoyl transferase; putrescine hydroxycinnamoyltransferase): Putrescine + Caffeoyl-CoA = CoA + H+ + N-Caffeoylputrescine
